Text mining of the figure suggests these Homo sapiens genes: MAPK3, MAPK6, ME2, ME1, TLR4

Caption: Transcriptional regulation in PRRs-mediated inflammatory response. a Activation and repression mediated by transcription factors. For example, the SUMOylation of the WRKY33 TF enhances its interaction with MAPK3 and MAPK6 of PRRs’ downstream signaling pathway. b Regulation of enhancers and promoters in PRRs. For example, NF-κB possesses the ability to activate poised enhancers and promoters among TLR4. c Epigenetic modifications in PRRs, including three pivotal epigenetic events—DNA methylation, histone acetylation, and noncoding RNA. For example, Patients with COVD-19 showed heightened methylation of the TLR4 and TNF-α. This figure is created by BioRender (https://app.biorender.com)
Paper: Pattern recognition receptors: function, regulation and therapeutic potential. Ruochan Chen, et al. Signal Transduct Target Ther. 2025;10(NA). PMC12246121, F9
Pathway figure: Transcriptional regulation in PRRs-mediated inflammatory response
